25S rRNA (cytosine(2870)-C(5))-methyltransferase
Rhea reaction RHEA:43176

Enzyme classification: EC 2.1.1.310, 25S rRNA (cytosine(2870)-C(5))-methyltransferase
Equation: cytidine(2870) in 25S rRNA + S-adenosyl-L-methionine = 5-methylcytidine(2870) in 25S rRNA + S-adenosyl-L-homocysteine + H(+)
Participants:
- cytidine(2870) in 25S rRNA: GENERIC:10389; reactive part CMP residue (CHEBI:82748, position 2870)
- S-adenosyl-L-methionine [S-adenosyl-L-methionine zwitterion]: CHEBI:59789; formula C15H23N6O5S, charge 1; SMILES C[S+](CC[C@H]([NH3+])C(=O)[O-])C[C@H]1O[C@@H](n2cnc3c(N)ncnc32)[C@H](O)[C@@H]1O
- 5-methylcytidine(2870) in 25S rRNA: GENERIC:10390; reactive part 5-methylcytidine 5'-phosphate residue (CHEBI:74483, position 2870)
- S-adenosyl-L-homocysteine [S-adenosyl-L-homocysteine zwitterion]: CHEBI:57856; formula C14H20N6O5S, charge 0; SMILES Nc1ncnc2c1ncn2[C@@H]1O[C@H](CSCC[C@H]([NH3+])C(=O)[O-])[C@@H](O)[C@H]1O
- H(+) [hydron]: CHEBI:15378; formula H, charge 1; SMILES [H+]
Reaction SMILES (left to right): *O[C@H]1[C@@H](O)[C@H](N2C=CC(N)=NC2=O)O[C@@H]1COP(*)(=O)[O-].C[S+](CC[C@H]([NH3+])C(=O)[O-])C[C@H]1O[C@@H](N2C=NC3=C2N=CN=C3N)[C@H](O)[C@@H]1O>>*O[C@H]1[C@@H](O)[C@H](N2C=C(C)C(N)=NC2=O)O[C@@H]1COP(*)(=O)[O-].NC1=NC=NC2=C1N=CN2[C@@H]1O[C@H](CSCC[C@H]([NH3+])C(=O)[O-])[C@@H](O)[C@H]1O.[H+]
Status: approved, chemically balanced.
Cross-references: MetaCyc RXN-15843
Specific form of: a cytidine in 25S rRNA + S-adenosyl-L-methionine = a 5-methylcytidine in 25S rRNA + S-adenosyl-L-homocysteine + H(+) (RHEA:47780)

Enzymes curated in Swiss-Prot (1 proteins, 1 organisms):
- Saccharomyces cerevisiae (strain ATCC 204508 / S288c) (Baker's yeast): NOP2, 25S rRNA (cytosine(2870)-C(5))-methyltransferase (P40991; experimental; PMID:23913415)

Literature: PMID:23913415
